Text mining of the figure suggests these Homo sapiens genes: ATF4, EIF2A, ATF6

Caption: Role of the unfolded protein response (UPR) in cancer. Cancer cells frequently encounter intrinsic and extrinsic stresses that disturb protein folding in the endoplasmic reticulum (ER), including oncogene activation, hypoxia, nutrient deprivation, drug-induced toxicity, and low pH, which trigger ER stress to reestablish intracellular homeostasis. Upon detecting an accumulation of ER unfolded and misfolded proteins, the UPR is initiated by three transmembrane ER proteins: inositol-requiring enzyme 1(IRE1), protein kinase RNA-like ER kinase (PERK), and activating transcription factor 6 (ATF6). Once ER stress occurs, Bip dissociates from these three ER membrane enzymes, resulting in their activation and initiating the relevant downstream signaling pathway. Activation of the UPR can transcriptionally regulate tumor characteristics
Paper: Interplay between endoplasmic reticulum stress and non-coding RNAs in cancer. Tianming Zhao, et al. J Hematol Oncol. 2020;13:163. PMC7709275, F1
Pathway figure: Role of the unfolded protein response (UPR) in cancer
